fibulin 5
KEGG ortholog K17340
Symbol: FBLN5

## Diseases
Charcot-Marie-Tooth disease (H00264)
Cutis laxa (H00557)
Age-related macular degeneration (H00821)

## Functional classification
KEGG Orthology (KO) > Brite Hierarchies > Protein families: signaling and cellular processes > Domain-containing proteins not elsewhere classified
Domain-containing proteins not elsewhere classified > EGF-like domain-containing proteins > hEGF / cEGF domain-containing proteins

## Genes in model organisms
Homo sapiens (human): FBLN5
Mus musculus (house mouse): Fbln5
Rattus norvegicus (rat): Fbln5
Danio rerio (zebrafish): fbln5

## References
Gauster M et al. Fibulin-5 expression in the human placenta. Histochem Cell Biol 135:203-13 (2011) doi:10.1007/s00418-011-0784-4
Moller HD et al. Role of fibulin-5 in metastatic organ colonization. Mol Cancer Res 9:553-63 (2011) doi:10.1158/1541-7786.MCR-11-0093
